Left side:
- L-aspartate [L-aspartate(1−)] (inside): CHEBI:29991; formula C4H6NO4, charge -1; SMILES [NH3+][C@@H](CC(=O)[O-])C(=O)[O-]
- 2 x H(+) [hydron] (inside): CHEBI:15378; formula H, charge 1; SMILES [H+]
Right side:
- L-aspartate [L-aspartate(1−)] (outside): CHEBI:29991; formula C4H6NO4, charge -1; SMILES [NH3+][C@@H](CC(=O)[O-])C(=O)[O-]
- 2 x H(+) [hydron] (outside): CHEBI:15378; formula H, charge 1; SMILES [H+]
Reaction SMILES (left to right): [NH3+][C@@H](CC(=O)[O-])C(=O)[O-].[H+].[H+]>>[NH3+][C@@H](CC(=O)[O-])C(=O)[O-].[H+].[H+]
Status: approved, transport across a membrane, chemically balanced.

Enzymes curated in Swiss-Prot (5 proteins, 2 organisms):
- Arabidopsis thaliana (Mouse-ear cress): AAP2, Amino acid permease 2 (Q38967; physiological direction right-to-left; curator inference; PMID:8281191); AAP1, Amino acid permease 1 (Q42400; physiological direction right-to-left; curator inference; PMID:8281191); LHT1, Lysine histidine transporter 1 (Q9FKS8; physiological direction right-to-left; curator inference; PMID:16816136)
- Escherichia coli (strain K12): dauA, C4-dicarboxylic acid transporter DauA (P0AFR2; curator inference; PMID:23278959); gltP, Glutamate/aspartate-proton symporter GltP (P21345; physiological direction right-to-left; curator inference; PMID:8596452)

Literature: PMID:2537813, PMID:1971622, PMID:23278959

These participants make up RHEA:29287: L-aspartate(in) + 2 H(+)(in) = L-aspartate(out) + 2 H(+)(out)
Cross-references: EcoCyc TRANS-RXN-122A; MetaCyc TRANS-RXN-122A
